Berzins2022 - Crypthecodinium cohnii medium scale model (BioModels MODEL2112300001): Ubiquinone and other terpenoid-quinone biosynthesis
Organism: Crypthecodinium cohnii
5 reactions.

1. Tyrosine transaminase, EC 2.6.1.1, 2.6.1.5, 2.6.1.9, 2.6.1.57
   2-Oxoglutarate + L-Tyrosine ⇌ L-Glutamate + 3-(4-Hydroxyphenyl)pyruvate  (cytoplasm)
   Note: Included by getKEGGModelForOrganism (using HMMs)

2. Gamma-tocopherol methyltransferase, EC 2.1.1.95
   S-Adenosyl-L-methionine + gamma-Tocopherol ⇌ S-Adenosyl-L-homocysteine + alpha-Tocopherol  (cytoplasm)
   Note: Included by getKEGGModelForOrganism (using HMMs)

3. 2-methyl-6-phytylbenzoquinone methyltransferase, EC 2.1.1.295
   S-Adenosyl-L-methionine + 2-Methyl-6-phytylquinol ⇌ S-Adenosyl-L-homocysteine + 2,3-Dimethyl-5-phytylquinol  (cytoplasm)
   Note: Included by getKEGGModelForOrganism (using HMMs)

4. Delta-tocopherol methyltransferase, EC 2.1.1.95
   S-Adenosyl-L-methionine + delta-Tocopherol ⇌ S-Adenosyl-L-homocysteine + beta-Tocopherol  (cytoplasm)
   Note: Included by getKEGGModelForOrganism (using HMMs)

5. S-adenosyl-L-methionine:gamma-tocotrienol 5-O-methyltransferase, EC 2.1.1.95
   S-Adenosyl-L-methionine + gamma-Tocotrienol ⇌ S-Adenosyl-L-homocysteine + alpha-Tocotrienol  (cytoplasm)
   Note: Included by getKEGGModelForOrganism (using HMMs)